Drug: Vurolenatide (USAN/INN)
KEGG drug D12341

Properties
  Formula: C3356H5183N915O1575S
  Exact mass: 83532.3325
  Mol weight: 83579.30
  Type: Peptide
  Sequence: HGEGTFTSDL SKQMEEEAVR LFIEWLKNGG PSSGAPPPSG GSPAGSPTST EEGTSESATP ESGPGTSTEP SEGSAPGSPA GSPTSTEEGT STEPSEGSAP GTSTEPSEGS APGTSESATP ESGPGSEPAT SGSETPGSEP ATSGSETPGS PAGSPTSTEE GTSESATPES GPGTSTEPSE GSAPGTSTEP SEGSAPGSPA GSPTSTEEGT STEPSEGSAP GTSTEPSEGS APGTSESATP ESGPGTSTEP SEGSAPGTSE SATPESGPGS EPATSGSETP GTSTEPSEGS APGTSTEPSE GSAPGTSESA TPESGPGTSE SATPESGPGS PAGSPTSTEE GTSESATPES GPGSEPATSG SETPGTSESA TPESGPGTST EPSEGSAPGT STEPSEGSAP GTSTEPSEGS APGTSTEPSE GSAPGTSTEP SEGSAPGTST EPSEGSAPGS PAGSPTSTEE GTSTEPSEGS APGTSESATP ESGPGSEPAT SGSETPGTSE SATPESGPGS EPATSGSETP GTSESATPES GPGTSTEPSE GSAPGTSESA TPESGPGSPA GSPTSTEEGS PAGSPTSTEE GSPAGSPTST EEGTSESATP ESGPGTSTEP SEGSAPGTSE SATPESGPGS EPATSGSETP GTSESATPES GPGSEPATSG SETPGTSESA TPESGPGTST EPSEGSAPGS PAGSPTSTEE GTSESATPES GPGSEPATSG SETPGTSESA TPESGPGSPA GSPTSTEEGS PAGSPTSTEE GTSTEPSEGS APGTSESATP ESGPGTSESA TPESGPGTSE SATPESGPGS EPATSGSETP GSEPATSGSE TPGSPAGSPT STEEGTSTEP SEGSAPGTST EPSEGSAPGS EPATSGSETP GTSESATPES GPGTSTEPSE GSAPG

Efficacy
  Glucagon-like peptide 1 (GLP-1) receptor agonist

Targets
  GLP1R

Class
  Antidiabetic agent
  DG02044  Hypoglycemic agent
  DG01493  GLP-1 receptor agonist

Classification
  Drug groups > Antidiabetic agent > DG02044  Hypoglycemic agent > DG01493  GLP-1 receptor agonist
  Target-based classification of drugs > G Protein-coupled receptors > Secretin receptor family > Glucagon > GLP1R

Comment
  Treatment of Short bowel syndrome

Cross-references
  CAS: 2434640-83-0
  PubChem: 497620754
